Type: small molecule
Organism: Homo sapiens

Targets:
1. [this small molecule] up-regulates the quantity of AminoAcids (stimulus). PMID 29259120
2. [this small molecule] up-regulates the quantity of Ser-tRNA(Ser) (small molecule) as its precursor. PMID 24095058

Regulator: serine
Identifier: CHEBI:17822